kavain
Mus musculus, Comparative Toxicogenomics Database, MeSH C011889

Kavain results in increased expression of mRNA:
- Cyp1a1 (PMID 21908763)
